# Methimazole Drug Metabolism Action Pathway (SMP0143206, PW144874)

Organism: Homo sapiens
Category: Metabolite Pathway / Drug Action

## Compounds and other labels in the diagram
Methimazole